Pathway figure: Expected intracellular signal pathways of LPA-induced contraction in esophageal smooth muscle cell
Paper: Signaling Pathway of Lysophosphatidic Acid-Induced Contraction in Feline Esophageal Smooth Muscle Cells. Yun Sung Nam, et al. Korean J Physiol Pharmacol. 2013 Apr;17(2):139-147. PMC3634091, F7
Text mining of the figure suggests these Homo sapiens genes: LPA, LPAR1, HSPG2, PLCE1, PLCZ1, PLCB1, PLCB2, PLCB3, PLCB4, PLCD1, PLCD3, PLCD4, PLCG1, PLCG2, GNAO1, GNAI1, GNAI2, GNAI3, GNAT1, GNAT2, GNAT3, GNAZ, RHOA, PRKCE, PRRT2, PRKCA, PRKCB, PRKCD, PRKCG, PRKCH, PRKCI, PRKCQ, PRKCZ, PRKD3, ROCK1, ROCK2, MAPK3, MAPK1, MAPK8, MAPK9, MAPK10, PTPN5

Caption: Expected intracellular signal pathways of LPA-induced contraction in esophageal smooth muscle cell. LPA-induced contraction seems to be mediated by LPA receptor (1/3), coupled to PTX-sensitive G protein, resulting in the activation of PLC, PKC-ε pathway, which subsequently mediates the activation of ERK and JNK. The data also suggest that RhoA/ROCK is involved in the LPA-induced contraction.
